Reaction: alpha-D-Gal-(1->4)-beta-D-Gal-(1<->1')-Cer(d18:1(4E)) (MNXM1104230) + H2O (WATER) = Galactosylceramide (MNXM1105960) + D-galactose (MNXM1108176)
Not balanced or not checked.

The same reaction in each source database:
- KEGG: Digalactosylceramide + H2O <=> Galactosylceramide + D-Galactose

Names: digalactosylceramide galactohydrolase; alpha-galactosidase
EC numbers: 3.2.1.22 (alpha-galactosidase)
Source identifiers: KEGG R04019
MetaNetX MNXR148513
